IMP biosynthesis via de novo pathway in Pseudoalteromonas atlantica (strain T6c / ATCC BAA-1087)

Class: Purine metabolism

Sub-pathway: 5-amino-1-(5-phospho-D-ribosyl)imidazole from N(2)-formyl-N(1)-(5-phospho-D-ribosyl)glycinamide
Step 1 of 2: Phosphoribosylformylglycinamidine synthase, gene purL (Patl_3113), UniProt Q15R69, EC 6.3.5.3
  N(2)-formyl-N(1)-(5-phospho-beta-D-ribosyl)glycinamide + L-glutamine + ATP + H2O = 2-formamido-N(1)-(5-O-phospho-beta-D-ribosyl)acetamidine + L-glutamate + ADP + phosphate + H(+) [RHEA:17129]
  Location: Cytoplasm
  Evidence for the pathway: by sequence model
Step 2 of 2: Phosphoribosylformylglycinamidine cyclo-ligase, gene purM (Patl_2489), UniProt Q15SY3, EC 6.3.3.1
  2-formamido-N(1)-(5-O-phospho-beta-D-ribosyl)acetamidine + ATP = 5-amino-1-(5-phospho-beta-D-ribosyl)imidazole + ADP + phosphate + H(+) [RHEA:23032]
  Location: Cytoplasm
  Evidence for the pathway: by sequence model

Sub-pathway: 5-amino-1-(5-phospho-D-ribosyl)imidazole-4-carboxamide from 5-amino-1-(5-phospho-D-ribosyl)imidazole-4-carboxylate
Step 1 of 2: Phosphoribosylaminoimidazole-succinocarboxamide synthase, gene purC (Patl_2476), UniProt Q15SZ6, EC 6.3.2.6
  5-amino-1-(5-phospho-D-ribosyl)imidazole-4-carboxylate + L-aspartate + ATP = (2S)-2-[5-amino-1-(5-phospho-beta-D-ribosyl)imidazole-4-carboxamido]succinate + ADP + phosphate + 2 H(+) [RHEA:22628]
  Evidence for the pathway: by sequence model
